MetaCyc pathway: peptidoglycan cross-bridge biosynthesis II (E. faecium)

2 reactions in ModelSEED biochemistry, ordered through shared intermediates.

1. rxn21653 | RXN-11342.c | ATP + D-Aspartate + GlcNAc-(1->4)-MurNAc(oyl-L-Ala-gamma-D-iGln-L-Lys-D-Ala-D-Ala)-diphosphoundecaprenol <=> ADP + Phosphate + H+ + N-acetylmuramoyl-L-alanyl-D-isoglutaminyl-N-(beta-D-asparatyl)-L-lysyl-D-alanyl-D-alanine-diphosphoundecaprenyl-N-acetylglucosamine | EC 6.3.1.12; dG'0 -6.1 +/- 0.5 kcal/mol (eQuilibrator)
2. rxn21649 | RXN-11338.c | ATP + NH3 + N-acetylmuramoyl-L-alanyl-D-isoglutaminyl-N-(beta-D-asparatyl)-L-lysyl-D-alanyl-D-alanine-diphosphoundecaprenyl-N-acetylglucosamine <=> PPi + AMP + H+ + N-acetylmuramoyl-L-alanyl-D-isoglutaminyl-N-(beta-D-asparaginyl)-L-lysyl-D-alanyl-D-alanine-diphosphoundecaprenyl-N-acetylglucosamine | EC 6.3.1.-; dG'0 -5.0 +/- 0.6 kcal/mol (eQuilibrator)

Classes: Peptidoglycan Cross-Bridge Biosynthesis; Antibiotic Resistance; Peptidoglycan Biosynthesis; Detoxification; Cell Wall Biosynthesis; Cell Structure Biosynthesis

Contained in: peptidoglycan biosynthesis IV (Enterococcus faecium)